EC 2.5.1.47: cysteine synthase (BRENDA) (part 9 of 14)
Reaction: O-acetyl-L-serine + hydrogen sulfide = L-cysteine + acetate

Function (continued):
- physiological function (cysteine synthase complex CSC is comprised of the two enzymes that catalyze the final steps in cysteine biosynthesis: serine O-acetyltransferase, EC 2.3.1.30, which produces O-acetyl-L-serine, and O-acetyl-L-serine sulfhydrylase, EC 2.5.1.47, which converts it to cysteine. The system exhibits a contact-induced inactivation of half of each biomolecule, and exhibits a mechanism in which serine O-acetyltransferase interacts with O-acetyl-L-serine sulfhydrylase in a nonallosteric interaction involving its C-terminus. This early docking event appears to fasten the proteins in close proximity. The complex passes through at least three stable conformations in achieving its most stable configuration. Binding of a serine O-acetyltransferase C-terminal peptide is monophasic, and binding at one O-acetyl-L-serine sulfhydrylase active site does not prevent, or otherwise influence, binding at the second. The rate constants governing the first phase of the serine O-acetyltransferase binding reaction are remarkably similar to those for the binding of peptide, suggesting that early docking of serine O-acetyltransferase occurs primarily through the its C-terminus. The inability of the peptide to either induce isomerization or close the distal site suggests that serine O-acetyltransferase structure beyond its C-terminus is required to engage in isomerization and that closure of the unoccupied O-acetyl-L-serine sulfhydrylase active site may be coupled to the one or more isomerizations); Escherichia coli [Wang 2012]
- physiological function (enzyme CysK is organized in a complex with serine acetyltransferase (CysE) and can physically associate CysE, which catalyzes the penultimate reaction in the synthetic pathway. This cysteine synthase complex is stabilized by insertion of the CysE C-terminus into the active-site of CysK); Salmonella enterica subsp. enterica serovar Typhimurium, Haemophilus influenzae, Mycobacterium tuberculosis, Entamoeba histolytica [Campanini 2015]
- physiological function (enzyme CysK is organized in a complex with serine acetyltransferase (CysE) and can physically associate CysE, which catalyzes the penultimate reaction in the synthetic pathway. This cysteine synthase complex is stabilized by insertion of the CysE C-terminus into the active-site of CysK. CysK influences transcription in Gram-positive bacteria. The enzyme from Staphylococcus aureus interacts with CymR in transcription repression); Staphylococcus aureus [Campanini 2015]
- physiological function (enzyme CysK is organized in a complex with serine acetyltransferase (CysE) and can physically associate CysE, which catalyzes the penultimate reaction in the synthetic pathway. This cysteine synthase complex is stabilized by insertion of the CysE C-terminus into the active-site of CysK. Regulatory function of CysK/CysE interaction in plants, overview); Arabidopsis thaliana [Campanini 2015]
- physiological function (enzyme CysK is organized in a complex with serine acetyltransferase (CysE) and can physically associate CysE, which catalyzes the penultimate reaction in the synthetic pathway. This cysteine synthase complex is stabilized by insertion of the CysE C-terminus into the active-site of CysK. Regulatory function of CysK/CysE interaction in plants, overview. Productive cysteine biosynthesis requires a high CysK to CysE ratio); Glycine max [Campanini 2015]
- physiological function (enzyme CysK is organized in a complex with serine acetyltransferase (CysE), which catalyzes the penultimate reaction in the synthetic pathway. This cysteine synthase complex is stabilized by insertion of the CysE C-terminus into the active-site of CysK. CysK also activates an antibacterial nuclease toxin produced by uropathogenic Escherichia coli. Role for CysK during bacterial contact-dependent growth inhibition involving the CDI system from uropathogenic Escherichi coli, overview. CysK-binding provides a mechanism to protect the bacterial CysE from cold-inactivation and proteolysis. Escherichia coli CysK acts as a so-called permissive factor to activate an antibacterial contact-dependent growth inhibition (CDI) toxin, and interacts with CdiA-CTUPEC536 in toxin activation); Escherichia coli [Campanini 2015]
- physiological function (enzyme CysK is organized in a complex with serine acetyltransferase (CysE), which catalyzes the penultimate reaction in the synthetic pathway. This cysteine synthase complex is stabilized by insertion of the CysE C-terminus into the active-site of CysK. CysK influences transcription in Gram-positive bacteria. In Bacillus subtilis, CysK modulates the affinity of an Rrf2-type transcription factor for its operator sequences, thereby regulating expression of the cysteine regulon. The enzyme from Bacillus subtilis interacts with CymR in transcription repression. CdiA-CT toxins are activated by CysK, also from other species); Bacillus subtilis [Campanini 2015]
- physiological function (enzyme is able to complement the cysteine auxotrophy of an Escherichia coli cysMK mutant); Lacticaseibacillus casei [Bogicevic 2012]
- physiological function (knockout of OASTL-A1 leads to significantly lower levels of cysteine, glutathione, and phytochelatins in roots and increased sensitivity to arsenate stress. The knockout reduces As accumulation in the roots, but increases As accumulation in shoots. OASTL-A1 is able to complement an Escherichia coli cysteine synthase-deficient mutant); Oryza sativa Japonica Group [Wang 2020]
- physiological function (occurrence of the regulatory cysteine synthase complex in microalgae. In plants and also in bacteria, enzyme OASTL is catalytically inactive in the cysteine synthase complex but becomes fully active upon dissociation from the complex realized by O-acetylserine); Chlorella sorokiniana [Salbitani 2014]
- physiological function (over-expression of CS1 in Arabidopsis results in the enhanced biosynthesis of glutathione, which allows plants to tolerate cadmium stress); Oryza sativa Japonica Group [Shen 2019]
- physiological function (overexpression of cysteine synthase in amphotericin B (Amp B) sensitive strain S1-OE modulates resistance towards oxidative stress and drug pressure. Antioxidant enzyme activities are upregulated in S1-OE parasites and these parasites alleviate intracellular reactive oxygen species efficiently by maintaining the reduced thiol pool. The Amp B sensitive strain shows higher levels of reactive oxygen species which is positively correlated with the protein carbonylation levels and negatively correlated with cell viability. Cysteine synthase overexpression also augments the ROS-primed induction of cysteine synthase-GFP as well as endogenous cysteine synthase and thiol pathway proteins in Leishmania donovani parasites. The expression of cysteine synthase is upregulated in Amp B resistant isolates and during infective stationary stages of growth. Cysteine synthase overexpression enhances the infectivity of Leishmania donovani parasites); Leishmania donovani [Singh 2017]
- physiological function (parental infection by Pseudomonas vranovensis results in increased expression of the cysteine synthases CysL-1 and CysL-2 and the regulator of hypoxia inducible factor Rhy-1 in progeny, and these three genes are required for adaptation to Pseudomonas vranovensis); Caenorhabditis elegans [Burton 2020]
- physiological function (product cysteine plays an important role in the antioxidative defense mechanisms of the human parasite); Entamoeba histolytica [Chinthalapudi 2008]
- physiological function (root plasma membrane SO42- transporter SULTR1,2 physically interacts with the enzyme. The domain of SULTR1,2 important for association with enzyme is called the STAS domain, located at the C-terminus of the transporter and extending from the plasma membrane into the cytoplasm. The binding of enzyme to the STAS domain negatively impacts transporter activity. In contrast, the activity of purified enzyme measured in vitro is enhanced by co-incubation with the STAS domain of SULTR1,2 but not with the analogous domain of the SO42- transporter isoform SULTR1,1. The observations suggest a regulatory model in which interactions between SULTR1,2 and enzyme coordinate internalization of SO42- with the energetic/metabolic state of plant root cells); Arabidopsis thaliana [Shibagaki 2010]
- physiological function (the bifunctional enzyme, encoded by gene K10H10.2, or cysl-2, shows cysteine synthase activity and also L-3-cyanoalanine synthase activity, EC 4.4.1.9. It has been described as a hypoxia inducible factor (HIF) target. The enzyme regulates the mRNA expression of aging-associated and stress-related genes in wild-type Caenorhabditis elegans. Enzyme treatment protects the wild-type nematodes against oxidative, endoplasmic reticulum stress, and thermal stressors but not cadmium-induced metallic stress. The enzyme is active in vitro and in vivo and protects against lipopolysaccharide-induced inflammation. GYY4137 induces longevity and stress resistance, mechanism of action via induction of T24B8.5 and altered transcriptional control of SKN-1); Caenorhabditis elegans [Qabazard 2013]
- physiological function (the binding interaction of CdiA-CT toxin from uropathogenic Escherichia coli 536 with CysK mimics the cysteine synthase complex of CysK:CysE. The C-terminal tails of CysE and CdiA-CT each insert into the CysK active-site cleft to anchor the respective complexes. The dissociation constant for CysK:CdiA-CT is comparable to that of the Escherichia coli cysteine synthase complex, and both complexes bind through a two-step mechanism with a slow isomerization phase after the initial encounter. CdiA-CT can effectively displace CysE from pre-formed cysteine synthase complexes, enabling toxin activation even in the presence of excess competing CysE); Escherichia coli [Benoni 2017b]
- physiological function (the enzyme's active site has two access sites. Binding of the enzyme to the C-terminal tail of serine O-acetyltransferase leads to loss of activity due to reduction in ligand accessibility of the second, unoccupied active site. The observed dynamics of the gates show allosteric closure of the unoccupied active site of the enzyme in the cysteine synthase complex, which can hinder substrate binding, abolishing its turnover to cysteine); Arabidopsis thaliana [Feldman-Salit 2012]
- physiological function (the major isoforms, OAS-TL A, OAS-TL B, and OAS-TL C, catalyze the formation of Cys by combining O-acetylserine and sulfide in the cytosol, the plastids, and the mitochondria, respectively. Subcellular localization of OAS-TL proteins is more important for efficient Cys synthesis than total cellular OAS-TL activity in leaves); Arabidopsis thaliana [Birke 2013]
- physiological function (the mitochondrial cysteine synthase complex CSC acts as a sensor that regulates the level of serine O-acetyltransferase activity in response to sulfur supply and cysteine demand); Arabidopsis thaliana [Wirtz 2012]
- physiological function (tree legume Leucaena contains a toxic, nonprotein amino acid, mimosine, which is not formed by the enzyme O-acetylserine (thiol) lyase, OAS-TL); Leucaena leucocephala [Yafuso 2014]
- physiological function (upregulation of cysteine synthase and cystathionine beta-synthase contributes to Leishmania braziliensis survival under oxidative stress. Ability of Leishmania braziliensis promastigotes and amastigotes overexpressing the enzyme to resist oxidative stress, which is significantly enhanced compared to that of nontransfected cells, resulting in a phenotype far more resistant to treatment with the pentavalent form of sodium stibogluconate in vitro); Leishmania braziliensis [Romero 2015]
- physiological function (when expressed in tobacco plants, total O-acetylserine(thiol)lyase activity in tobacco leaves is reduced. Isoform CSaseLP binds to isoform CSaseA. The O-acetylserine(thiol)lyase activity of the copurified CSaseA is reduced compared with the activity of CSaseA that is purified on its own, CSaseLP negatively regulates cysteine biosynthesis in tobacco plants); Spinacia oleracea [Noda 2016]
- physiological function loss of CS26 function results in dramatic phenotypic changes, which are dependent on the light treatment. Under long-day growth conditions, the photosynthetic characterization, based on substomatal CO2 concentrations and CO2 concentration in the chloroplast curves, reveals significant reductions in most of the photosynthetic parameters for cs26, which are unchanged under short-day growth conditions. These parameters include net CO2 assimilation rate, mesophyll conductance, and mitochondrial respiration at darkness. Mutant cs26 under long-day growth conditions requires more absorbed quanta per driven electron flux and fixed CO2. In cs26 plants, the excess electrons that are not used in photochemical reactions may form reactive oxygen species; Arabidopsis thaliana [Bermudez 2012]
- physiological function serine acetyltransferase CysE is activated when bound to O-acetylserine sulfhydrylase CysK. CysE activation results from the release of substrate inhibition. Feedback inhibition of CysE by L-Cys is also relieved in the bacterial cysteine synthase complex; Escherichia coli [Benoni 2017a]
- the enzyme has a CBS-ike structure and a Rhodanese homology domain in the C-terminus, structure homology modeling; Monascus purpureus [Liao 2014]

Expression:
- expression is not regulated by presence of cysteine; Lacticaseibacillus casei [Bogicevic 2012]
- up-regulated (S-starvation results in the increase of the larger chloroplastic OASTL isoform and the induction of a new and smaller cytosolic isoform); Chlorella sorokiniana [Salbitani 2014]
- up-regulated (enzyme expression is slightly increased during PEG-induced osmotic stress and significant up-regulation is observed during the combination treatment of reduced Zn2+ & increased Fe2+ (i.e., low Zn+2-high Fe+2) salt); Lathyrus sativus [Chakraborty 2018]
- up-regulated (expression in roots is strongly induced by As exposure); Oryza sativa Japonica Group [Wang 2020]
- up-regulated (serine O-acetyltransferase and cysteine synthase proteins expression/activity is upregulated in amastigote growth stage); Leishmania donovani [Singh 2016]
- up-regulated (the enzyme is upregulated under in vitro stress conditions induced by hydrogen peroxide, S-nitroso-N-acetylpenicillamine, or antimonial compounds in a developmental stage-specific manner); Leishmania braziliensis [Romero 2015]

Localisation:
- in the unicellular green alga Chlorella sorokiniana two OASTL isoforms, chloroplastic and cytosolic, occur among which the cytosolic is induced under S-deprivation, uniquely altered amounts and activities of OASTL during S-starvation as opposed to the vascular plant systems, e.g. a 17fold increase in the specific activity of enzyme OASTL; Chlorella sorokiniana [Salbitani 2014]
- the major isoforms, OAS-TL A, OAS-TL B, and OAS-TL C, catalyze the formation of Cys by combining O-acetylserine and sulfide in the cytosol, the plastids, and the mitochondria, respectively. Subcellular localization of OAS-TL proteins is more important for efficient Cys synthesis than total cellular OAS-TL activity in leaves; Arabidopsis thaliana [Birke 2013]
- chloroplast; Salmonella enterica subsp. enterica serovar Typhimurium, Spinacia oleracea, Arabidopsis thaliana, Solanum tuberosum, Chlorella sorokiniana, Lathyrus sativus, Leucaena leucocephala [Cook 1978, Yamaguchi 1995, Hell 1994, Rolland 1993, Riemenschneider 2005, Bermudez 2010, Salbitani 2014, Chakraborty 2018, Harun-Ur-Rashid 2020, Mueller 2017]
- chloroplast (68-86% of activity, stroma); Pisum sativum, Trifolium repens [Hock Ng 1978]
- chloroplast (bienzyme complex); Arabidopsis thaliana [Droux 1998]
- chloroplast (both mesophyll and bundle sheath chloroplasts); Zea mays [Burnell 1984]
- chloroplast (different from cytosolic and mitochondrial enzymes, as revealed by polyclonal antibody studies, 3-5% of total activity); Spinacia oleracea [Droux 1992]
- chloroplast (different from cytosolic enzyme); Spinacia oleracea [Fankhauser 1979]
- chloroplast (isozyme OAS-TL B); Arabidopsis thaliana [Birke 2013]
- chloroplast (thylakoid lumen); Arabidopsis thaliana [Gotor 2013]
- chromoplast; Capsicum annuum [Roemer 1992]
- cytoplasm; Escherichia coli, Lathyrus sativus, Leishmania donovani [Nakatani 2012, Chakraborty 2018, Singh 2016]
- cytoplasm (isoenzyme A); Arabidopsis sp. [Burandt 2002]
- cytoplasm (root plasma membrane SO42- transporter SULTR1,2 physically interacts with the enzyme. The domain of SULTR1,2 important for association with enzyme is called the STAS domain, located at the C-terminus of the transporter and extending from the plasma membrane into the cytoplasm. The binding of enzyme to the STAS domain negatively impacts transporter activity. In contrast, the activity of purified enzyme measured in vitro is enhanced by co-incubation with the STAS domain of SULTR1,2 but not with the analogous domain of the SO42- transporter isoform SULTR1,1. The observations suggest a regulatory model in which interactions between SULTR1,2 and enzyme coordinate internalization of SO42- with the energetic/metabolic state of plant root cells); Arabidopsis thaliana [Shibagaki 2010]
- cytosol; Xanthium pennsylvanicum, Spinacia oleracea, Arabidopsis thaliana, Enterobacter sp., Oryza sativa, Leucaena leucocephala, Chlorella sorokiniana, Oryza sativa Japonica Group [Maruyama 1998, Noji 2002, Yanase 1982a, Hell 1994, Romero 2001, Meerak 2006, Alvarez 2011, Feldman-Salit 2012, Yafuso 2014, Salbitani 2014, Tahir 2013, Wang 2020, Harun-Ur-Rashid 2020]
- cytosol (different from chloroplast enzyme); Spinacia oleracea [Fankhauser 1979]
- cytosol (enzyme form PCS-1); Solanum tuberosum [Maruyama 2001]
- cytosol (isoform A); Arabidopsis thaliana [Wirtz 2004]
- cytosol (isoform OAS-TL A); Arabidopsis thaliana [Heeg 2008]
- cytosol (isozyme OAS-TL A); Arabidopsis thaliana [Birke 2013]
- mitochondrion; Escherichia coli, Arabidopsis thaliana [Feldman-Salit 2009, Feldman-Salit 2012]
- mitochondrion (all isoenzymes); Spinacia oleracea [Yamaguchi 1998]
- mitochondrion (isoenzyme C); Arabidopsis sp. [Burandt 2002]
- mitochondrion (isoform C); Arabidopsis thaliana [Wirtz 2004]
- mitochondrion (isoform OAS-TL C); Arabidopsis thaliana [Heeg 2008]
- mitochondrion (isozyme OAS-TL C); Arabidopsis thaliana [Birke 2013, Wawrzynska 2013]
- mitochondrion (serine O-acetyltransferase SAT3 and O-acetylserine sulfhydrolase can interact in plant mitochondria to form the cysteine synthase complex. Formation of the mitochondrial cysteine synthase complex might be promoted by the stabilizing effect of sulfide, by efficient export of O-acetylserine from mitochondria, or by a combination of both); Arabidopsis thaliana [Wirtz 2012]
- nucleus; Oryza sativa Japonica Group [Shen 2019]
- plastid (enzyme form PCS-2); Solanum tuberosum [Maruyama 2001]
- plastid (isoenzyme B); Arabidopsis sp. [Burandt 2002]
- plastid (isoform B); Arabidopsis thaliana [Wirtz 2004]
- plastid (isoform OAS-TL B); Arabidopsis thaliana [Heeg 2008]
- proplastid; Spinacia oleracea [Fankhauser 1979]
- protoplast; Oryza sativa Japonica Group [Shen 2019]
- soluble; Paracoccus denitrificans [Burnell 1977]
- thylakoid presence of an active CS26 enzyme exclusively in the thylakoid lumen; Arabidopsis thaliana [Bermudez 2012]

References:
[Burnell 1977] Burnell, J.N.; Whatley, F.R. Sulphur metabolism in Paracoccus denitrificans. Purification, properties and regulation of serine transacetylase, O-acetylserine sulphydrylase and beta-cystathionase (1977), Biochim. Biophys. Acta, 481, 246-265.
[Burnell 1984] Burnell, J.N. Sulfate assimilation in C4 plants. Intercellular and intracellular location of ATP sulfurylase, cysteine synthase, and cystathionine beta-lyase in maize leaves (1984), Plant Physiol., 75, 873-875.
[Maruyama 1998] Maruyama, A.; Ishizawa, K.; Takagi, T.; Esashi, Y. Cytosolic beta-cyanoalanine synthase activity attributed to cysteine synthases in cocklebur seeds. Purification and characterization of cytosolic cysteine synthases (1998), Plant Cell Physiol., 39, 671-680.
[Droux 1998] Droux, M.; Ruffet, M.L.; Douce, R.; Job, D. Interactions between serine acetyltransferase and O-acetylserine (thiol) lyase in higher plants. Structural and kinetic properties of the free and bound enzymes (1998), Eur. J. Biochem., 255, 235-245.
[Noji 2002] Noji, M.; Saito, K. Molecular and biochemical analysis of serine acetyltransferase and cysteine synthase towards sulfur metabolic engineering in plants (2002), Amino Acids, 22, 231-243.
[Hock Ng 1978] Hock Ng, B.; Anderson, J.W. Chloroplast cysteine synthases of Trifolium repens and Pisum sativum (1978), Biochemistry, 17, 879-885.
[Cook 1978] Cook, P.F.; Wedding, R.T. Cysteine synthetase from Salmonella typhimurium LT-2. Aggregation, kinetic behavior, and effect of modifiers (1978), J. Biol. Chem., 253, 7874-7879.
[Fankhauser 1979] Fankhauser, H.; Brunold, C. Localization of O-acetyl-L-serine sulphydrylase in Spinacia oleracea L (1979), Plant Sci. Lett., 14, 185-192.
[Yanase 1982a] Yanase, H.; Sakai, T.; Tonumura, K. Purification and crystallization of a beta-cyanoalanine-forming enzyme from Enterobacter sp. 10-1 (1982), Agric. Biol. Chem., 46, 355-361.
[Yamaguchi 1995] Yamaguchi, T.; Masada, M. Comparative studies on cysteine synthase isozymes from spinach leaves (1995), Biochim. Biophys. Acta, 1251, 91-98.
[Roemer 1992] Roemer, S.; d'Harlingue, A.; Camara, B.; Schantz, R.; Kuntz, M. Cysteine synthase from Capsicum annuum chromoplasts. Characterization and cDNA cloning of an up-regulated enzyme during fruit development (1992), J. Biol. Chem., 267, 17966-17970.
[Hell 1994] Hell, R.; Bork, C.; Bogdanova, N.; Frolov, I.; Hauschild, R. Isolation and characterization of two cDNAs encoding for compartment specific isoforms of O-acetylserine (thiol) lyase from Arabidopsis thaliana (1994), FEBS Lett., 351, 257-262.
[Yamaguchi 1998] Yamaguchi, T.; Zhu, X.; Masada, M. Purification and characterization of a novel cysteine synthase isozyme from spinach hydrated seeds (1998), Biosci. Biotechnol. Biochem., 62, 501-507.
[Droux 1992] Droux, M.; Martin, J.; Sajus, P.; Douce, R. Purification and characterization of O-acetylserine (thiol) lyase from spinach chloroplasts (1992), Arch. Biochem. Biophys., 295, 379-390.
[Rolland 1993] Rolland, N.; Droux, M.; Lebrun, M.; Douce, R. O-acetylserine(thiol)lyase from spinach (Spinacia oleracea L.) leaf: cDNA cloning, characterization, and overexpression in Escherichia coli of the chloroplast isoform (1993), Arch. Biochem. Biophys., 300, 213-222.
[Romero 2001] Romero, L.C.; Dominguez-Solis, J.R.; Gutierrez-Alcala, G.; Gotor, C. Salt regulation of O-acetylserine(thiol)lyase in Arabidopsis thaliana and increased tolerance in yeast (2001), Plant Physiol. Biochem., 39, 643-647.
[Burandt 2002] Burandt, P.; Schmidt, A.; Papenbrock, J. Three O-acetyl-L-serine(thiol)lyase isoenzymes from Arabidopsis catalyse cysteine synthesis and cysteine desulfuration at different pH values (2002), J. Plant Physiol., 159, 111-119.
[Maruyama 2001] Maruyama, A.; Saito, K.; Ishizawa, K. beta-Cyanoalanine synthase and cysteine synthase from potato: molecular cloning, biochemical characterization, and spatial and hormonal regulation (2001), Plant Mol. Biol., 46, 749-760.
[Wirtz 2004] Wirtz, M.; Droux, M.; Hell, R. O-acetylserine (thiol) lyase: an enigmatic enzyme of plant cysteine biosynthesis revisited in Arabidopsis thaliana (2004), J. Exp. Bot., 55, 1785-1798.
[Meerak 2006] Meerak, J.; Akaracharanya, A.; Leepipatpiboon, N.; Chadchawan, S.; Kaothien-Nakayama, P.; Shinmyo, A.; Sano, H. Simultaneous expression of serine acetyltransferase and cysteine synthase results in enhanced sulfate uptake and increased biomass in Ipomaea aquatica (2006), Plant Biotechnol., 23, 185-189.
[Riemenschneider 2005] Riemenschneider, A.; Riedel, K.; Hoefgen, R.; Papenbrock, J.; Hesse, H. Impact of reduced O-acetylserine(thiol)lyase isoform contents on potato plant metabolism (2005), Plant Physiol., 137, 892-900.
[Feldman-Salit 2009] Feldman-Salit, A.; Wirtz, M.; Hell, R.; Wade, R.C. A mechanistic model of the cysteine synthase complex (2009), J. Mol. Biol., 386, 37-59.
[Heeg 2008] Heeg, C.; Kruse, C.; Jost, R.; Gutensohn, M.; Ruppert, T.; Wirtz, M.; Hell, R. Analysis of the Arabidopsis O-acetylserine(thiol)lyase gene family demonstrates compartment-specific differences in the regulation of cysteine synthesis (2008), Plant Cell, 20, 168-185.
[Chinthalapudi 2008] Chinthalapudi, K.; Kumar, M.; Kumar, S.; Jain, S.; Alam, N.; Gourinath, S. Crystal structure of native O-acetyl-serine sulfhydrylase from Entamoeba histolytica and its complex with cysteine: structural evidence for cysteine binding and lack of interactions with serine acetyl transferase (2008), Proteins, 72, 1222-1232.
[Bermudez 2010] Bermudez, M.A.; Paez-Ochoa, M.A.; Gotor, C.; Romero, L.C. Arabidopsis S-sulfocysteine synthase activity is essential for chloroplast function and long-day light-dependent redox control (2010), Plant Cell, 22, 403-416.
[Bogicevic 2012] Bogicevic, B.; Berthoud, H.; Portmann, R.; Meile, L.; Irmler, S. CysK from Lactobacillus casei encodes a protein with O-acetylserine sulfhydrylase and cysteine desulfurization activity (2012), Appl. Microbiol. Biotechnol., 94, 1209-1220.
[Shibagaki 2010] Shibagaki, N.; Grossman, A.R. Binding of cysteine synthase to the STAS domain of sulfate transporter and its regulatory consequences (2010), J. Biol. Chem., 285, 25094-25102.
[Alvarez 2011] Alvarez, C.; Lozano-Juste, J.; Romero, L.C.; Garcia, I.; Gotor, C.; Leon, J. Inhibition of Arabidopsis O-acetylserine(thiol)lyase A1 by tyrosine nitration (2011), J. Biol. Chem., 286, 578-586.
[Wirtz 2012] Wirtz, M.; Beard, K.F.; Lee, C.P.; Boltz, A.; Schwarzlaender, M.; Fuchs, C.; Meyer, A.J.; Heeg, C.; Sweetlove, L.J.; Ratcliffe, R.G.; Hell, R. Mitochondrial cysteine synthase complex regulates O-acetylserine biosynthesis in plants (2012), J. Biol. Chem., 287, 27941-27947.
[Wang 2012] Wang, T.; Leyh, T.S. Three-stage assembly of the cysteine synthase complex from Escherichia coli (2012), J. Biol. Chem., 287, 4360-4367.
[Bermudez 2012] Bermudez, M.A.; Galmes, J.; Moreno, I.; Mullineaux, P.M.; Gotor, C.; Romero, L.C. Photosynthetic adaptation to length of day is dependent on S-sulfocysteine synthase activity in the thylakoid lumen (2012), Plant Physiol., 160, 274-288.
[Gotor 2013] Gotor, C.; Romero, L.C. S-sulfocysteine synthase function in sensing chloroplast redox status (2013), Plant Signal. Behav., 8, e23313.
[Feldman-Salit 2012] Feldman-Salit, A.; Wirtz, M.; Lenherr, E.D.; Throm, C.; Hothorn, M.; Scheffzek, K.; Hell, R.; Wade, R.C. Allosterically gated enzyme dynamics in the cysteine synthase complex regulate cysteine biosynthesis in Arabidopsis thaliana (2012), Structure, 20, 292-302.
[Nakatani 2012] Nakatani, T.; Ohtsu, I.; Nonaka, G.; Wiriyathanawudhiwong, N.; Morigasaki, S.; Takagi, H. Enhancement of thioredoxin/glutaredoxin-mediated L-cysteine synthesis from S-sulfocysteine increases L-cysteine production in Escherichia coli (2012), Microb. Cell Fact., 11, 62.
[Liao 2014] Liao, N.; Yao, J.; Li, H. Identification and bioinformatics analysis of cysteine synthase from the filamentous fungus, Monascus purpureus (2014), AIDS Res. Hum. Retroviruses, 522-524, 272-275.
[Romero 2015] Romero, I.; Tellez, J.; Romanha, A.J.; Steindel, M.; Grisard, E.C. Upregulation of cysteine synthase and cystathionine beta-synthase contributes to Leishmania braziliensis survival under oxidative stress (2015), Antimicrob. Agents Chemother., 59, 4770-4781.
[Yafuso 2014] Yafuso, J.T.; Negi, V.S.; Bingham, J.P.; Borthakur, D. An O-acetylserine (thiol) lyase from Leucaena leucocephala is a cysteine synthase but not a mimosine synthase (2014), Appl. Biochem. Biotechnol., 173, 1157-1168.
[Campanini 2015] Campanini, B.; Benoni, R.; Bettati, S.; Beck, C.M.; Hayes, C.S.; Mozzarelli, A. Moonlighting O-acetylserine sulfhydrylase: new functions for an old protein (2015), Biochim. Biophys. Acta, 1854, 1184-1193.
[Salbitani 2014] Salbitani, G.; Wirtz, M.; Hell, R.; Carfagna, S. Affinity purification of O-acetylserine(thiol)lyase from Chlorella sorokiniana by recombinant proteins from Arabidopsis thaliana (2014), Metabolites, 4, 629-639.
[Tahir 2013] Tahir, J.; Watanabe, M.; Jing, H.; Hunter, D.; Tohge, T.; Nunes-Nesi, A.; Brotman, Y.; Fernie, A.; Hoefgen, R.; Dijkwel, P. Activation of R-mediated innate immunity and disease susceptibility is affected by mutations in a cytosolic O-acetylserine (thiol) lyase in Arabidopsis (2013), Plant J., 73, 118-130.
[Birke 2013] Birke, H.; Heeg, C.; Wirtz, M.; Hell, R. Successful fertilization requires the presence of at least one major O-acetylserine(thiol)lyase for cysteine synthesis in pollen of Arabidopsis (2013), Plant Physiol., 163, 959-972.
[Wawrzynska 2013] Wawrzynska, A.; Kurzyk, A.; Mierzwinska, M.; Plochocka, D.; Wieczorek, G.; Sirko, A. Direct targeting of Arabidopsis cysteine synthase complexes with synthetic polypeptides to selectively deregulate cysteine synthesis (2013), Plant Sci., 207, 148-157.
[Qabazard 2013] Qabazard, B.; Ahmed, S.; Li, L.; Arlt, V.M.; Moore, P.K.; Stuerzenbaum, S.R. C. elegans aging is modulated by hydrogen sulfide and the sulfhydrylase/cysteine synthase cysl-2 (2013), PLoS ONE, 8, e80135.
[Chakraborty 2018] Chakraborty, S.; Mitra, J.; Samanta, M.K.; Sikdar, N.; Bhattacharyya, J.; Manna, A.; Pradhan, S.; Chakraborty, A.; Pati, B.R. Tissue specific expression and in-silico characterization of a putative cysteine synthase gene from Lathyrus sativus L. (2018), Gene Expr. Patterns, 27, 128-134 .
[Noda 2016] Noda, M.; Nakamura, M.; Takamiya, R.; Tamura, T.; Ito, T.; Kodama, H. A spinach O-acetylserine(thiol)lyase homologue, SoCSaseLP, suppresses cysteine biosynthesis catalysed by other enzyme isoforms (2016), Biochim. Open, 2, 24-32 .
[Singh 2016] Singh, K.; Singh, K.P.; Equbal, A.; Suman, S.S.; Zaidi, A.; Garg, G.; Pandey, K.; Das, P.; Ali, V. Interaction between cysteine synthase and serine O-acetyltransferase proteins and their stage specific expression in Leishmania donovani (2016), Biochimie, 131, 29-44 .
[Benoni 2017a] Benoni, R.; De Bei, O.; Paredi, G.; Hayes, C.S.; Franko, N.; Mozzarelli, A.; Bettati, S.; Campanini, B. Modulation of Escherichia coli serine acetyltransferase catalytic activity in the cysteine synthase complex (2017), FEBS Lett., 591, 1212-1224 .
[Wang 2020] Wang, C.; Zheng, L.; Tang, Z.; Sun, S.; Ma, J.F.; Huang, X.Y.; Zhao, F.J. OASTL-A1 functions as a cytosolic cysteine synthase and affects arsenic tolerance in rice (2020), J. Exp. Bot., 71, 3678-3689 .
[Harun-Ur-Rashid 2020] Harun-Ur-Rashid, M.; Oogai, S.; Parveen, S.; Inafuku, M.; Iwasaki, H.; Fukuta, M.; Amzad Hossain, M.; Oku, H. Molecular cloning of putative chloroplastic cysteine synthase in Leucaena leucocephala (2020), J. Plant Res., 133, 95-108 .
[Burton 2020] Burton, N.O.; Riccio, C.; Dallaire, A.; Price, J.; Jenkins, B.; Koulman, A.; Miska, E.A. Cysteine synthases CYSL-1 and CYSL-2 mediate C. elegans heritable adaptation to P. vranovensis infection (2020), Nat. Commun., 11, 1741 .
[Shen 2019] Shen, J.; Su, Y.; Zhou, C.; Zhang, F.; Zhou, H.; Liu, X.; Wu, D.; Yin, X.; Xie, Y.; Yuan, X. A putative rice l-cysteine desulfhydrase encodes a true L-cysteine synthase that regulates plant cadmium tolerance (2019), Plant Growth Regul., 89, 217-226 .
[Mueller 2017] Mueller, S.M.; Wang, S.; Telman, W.; Liebthal, M.; Schnitzer, H.; Viehhauser, A.; Sticht, C.; Delatorre, C.; Wirtz, M.; Hell, R.; Dietz, K.J. The redox-sensitive module of cyclophilin 20-3, 2-cysteine peroxiredoxin and cysteine synthase integrates sulfur metabolism and oxylipin signaling in the high light acclimation response (2017), Plant J., 91, 995-1014 .
[Singh 2017] Singh, K.; Ali, V.; Pratap Singh, K.; Gupta, P.; Suman, S.S.; Ghosh, A.K.; Bimal, S.; Pandey, K.; Das, P. Deciphering the interplay between cysteine synthase and thiol cascade proteins in modulating Amphotericin B resistance and survival of Leishmania donovani under oxidative stress (2017), Redox Biol., 12, 350-366 .
[Benoni 2017b] Benoni, R.; Beck, C.M.; Garza-Sanchez, F.; Bettati, S.; Mozzarelli, A.; Hayes, C.S.; Campanini, B. Activation of an anti-bacterial toxin by the biosynthetic enzyme CysK mechanism of binding, interaction specificity and competition with cysteine synthase (2017), Sci. Rep., 7, 8817 .